S-adenosyl-L-methionine biosynthesis in Shewanella piezotolerans (strain WP3 / JCM 13877)

Class: Amino-acid biosynthesis

Sub-pathway: S-adenosyl-L-methionine from L-methionine
Step 1 of 1: S-adenosylmethionine synthase, gene metK (swp_4245), UniProt B8CU43, EC 2.5.1.6
  L-methionine + ATP + H2O = S-adenosyl-L-methionine + phosphate + diphosphate [RHEA:21080]
  Cofactors: Mg(2+), K(+)
  Location: Cytoplasm
  Function: Catalyzes the formation of S-adenosylmethionine (AdoMet) from methionine and ATP. The overall synthetic reaction is composed of two sequential steps, AdoMet formation and the subsequent tripolyphosphate hydrolysis which occurs prior to release of AdoMet from the enzyme.
  Evidence for the pathway: by sequence model
